CASP4
Type: protein
Organism: Homo sapiens
Identifier: P49662
Protein name: Caspase-4

Curated causal relations that act on it:
TSHZ3 (Teashirt homolog 3) represses the expression of CASP4 by transcriptional regulation.
  Evidence (PMID 19343227; Homo sapiens, neuron): Chromatin immunoprecipitation showed a direct interaction of FE65 and Teashirt3 with the promoter region of CASP4. The results were consistent with a model in which reduced expression of Teashirt3, mediated by genetic or other causes, increases caspase-4 expression, leading to progression of AD.